Regulon: MetJ regulon
Organism: Shewanella loihica PV-4
Source: RegPrecise 3
Regulator type: Transcription factor
Regulation mode: repressor
Size: 15 genes in 13 operons
Method: comparative genomics reconstruction; positions are relative to the first gene's start codon
Biological process: Methionine biosynthesis; Methionine metabolism
Effector: S-adenosylmethionine
Regulator family: MetJ
Regulator locus tag: Shew_0519
Regulog: MetJ - Shewanellaceae

Regulated operons:
- metT. Sites: AAACATCT-(0)-AGACGTCT at -172 (score 7.1); AGACGTCT-(0)-AAATTGAC at -164 (score 5.3). Genes: metT (Shew_3178): Methionine transporter MetT, NhaC antiporter family.
- metB-metL. Sites: GGACGTCT-(0)-AAACGTCC at -115 (score 6.7); AGACGTCC-(0)-AGACATCT at -61 (score 7.2). Genes: metB (Shew_0520): Cystathionine gamma-synthase (EC 2.5.1.48); metL (Shew_0521): Aspartokinase (EC 2.7.2.4) / Homoserine dehydrogenase (EC 1.1.1.3).
- COG3126-metA. Sites: AGACATAT-(0)-GGACATCC at -48 (score 6.2); GGACATCC-(0)-AGAAGTCT at -40 (score 6.3); AGAAGTCT-(0)-TGATGTAT at -32 (score 5.6). Genes: COG3126 (Shew_2552): Lipoprotein-related protein; metA (Shew_2551): Homoserine O-succinyltransferase (EC 2.3.1.46).
- metK. Sites: GGCCGTCT-(0)-AGATGTAG at -61 (score 5.4); AGATGTAG-(0)-ATACTTCT at -53 (score 5.2). Genes: metK (Shew_0751): S-adenosylmethionine synthetase (EC 2.5.1.6).
- metY. Sites: AAACATTT-(0)-AGACATCT at -81 (score 6.4); AGACATCT-(0)-AGAAGTCT at -73 (score 6.9). Genes: metY (Shew_2710): O-acetylhomoserine sulfhydrylase (EC 2.5.1.49) / O-succinylhomoserine sulfhydrylase (EC 2.5.1.48).
- metR. Sites: AGGCGTCT-(0)-GGACGTCT at -97 (score 6.7); GGACGTCT-(0)-AGAAGTTT at -89 (score 6.4). Genes: metR (Shew_2987): Homocysteine-responsive transcriptional regulator of methionine metabolism, LysR family.
- metH. Sites: AGACGTCT-(0)-ATACGTTT at -97 (score 6.6); ATACGTTT-(0)-ATACATCC at -89 (score 5.5). Genes: metH (Shew_0710): 5-methyltetrahydrofolate--homocysteine methyltransferase (EC 2.1.1.13).
- metJ. Sites: AGATGTCT-(0)-GGACGTCT at -179 (score 7); GGACGTCT-(0)-AAATGTAC at -171 (score 6); GGACGTTT-(0)-AGACGTCC at -125 (score 6.6); AGACGTCC-(0)-AAACATTT at -117 (score 6.4); AAACATTT-(0)-AGAAATCT at -109 (score 5.9). Genes: metJ (Shew_0519): S-adenosylmethionine-responsive transcriptional repressor MetJ.
- metF. Sites: GGACATAT-(0)-AGACGTCC at -58 (score 6.4); AGACGTCC-(0)-AAACGTCT at -50 (score 7.1). Genes: metF (Shew_0522): 5,10-methylenetetrahydrofolate reductase (EC 1.5.1.20).
- msrA. Sites: AGCCGTCT-(0)-AGCCATCT at -128 (score 6.5); AGCCATCT-(0)-AAACGTAT at -120 (score 6.3). Genes: msrA (Shew_1923): Peptide methionine sulfoxide reductase MsrA (EC 1.8.4.11).
- btuB. Sites: AGACATTT-(0)-ATACGTGT at -432 (score 5.6); ATACGTGT-(0)-AGACGTCT at -424 (score 6.2). Genes: btuB (Shew_2990): TonB-dependent outer membrane transporter for vitamin B12.
- metC. Sites: AGCCGTAT-(0)-AGATGTTA at -53 (score 5.5); AGATGTTA-(0)-AGATGGCT at -45 (score 5.3). Genes: metC (Shew_1789): Cystathionine beta-lyase (EC 4.4.1.8).
- metE. Sites: AAACTTCT-(0)-AGACGTCC at -127 (score 6.6); AGACGTCC-(0)-AGACGCCT at -119 (score 6.8). Genes: metE (Shew_2986): 5-methyltetrahydropteroyltriglutamate--homocysteine methyltransferase (EC 2.1.1.14).
